G cgb00220 in Corynebacterium glutamicum ATCC 13032
Subsystem of iCBG21FR (BioModels MODEL2102050001), a genome-scale metabolic model of Corynebacterium glutamicum ATCC 13032. It holds 13 reactions and 25 genes.

reaction | equation | compartment | EC | gene rule | PMID
Acetylornithine transaminase | 2-Oxoglutarate + N2-Acetyl-L-ornithine <=> L-Glutamate + N-Acetyl-L-glutamate 5-semialdehyde | cytosol | 2.6.1.11 | lcl_NC_006958_1_prot_WP_011014334_1_1358 or lcl_NC_006958_1_prot_WP_011015122_1_2318 | -
N-acetyl-g-glutamyl-phosphate reductase | Phosphate + N-Acetyl-L-glutamate 5-semialdehyde + NADP+ <=> N-Acetyl-L-glutamyl 5-phosphate + H+ + NADPH | cytosol | 1.2.1.38 | lcl_NC_006958_1_prot_WP_003858698_1_1355 | -
N-acetylglutamate synthase | L-Glutamate + Acetyl-CoA => H+ + N-Acetyl-L-glutamate + CoA | cytosol | 2.3.1.1 | lcl_NC_006958_1_prot_WP_011014333_1_1356 | -
Acetylglutamate kinase | ATP + N-Acetyl-L-glutamate => ADP + N-Acetyl-L-glutamyl 5-phosphate | cytosol | 2.7.2.8 | lcl_NC_006958_1_prot_WP_003858695_1_1357 | -
Ornithine transacetylase | L-Glutamate + N2-Acetyl-L-ornithine <=> Ornithine + N-Acetyl-L-glutamate | cytosol | 2.3.1.35 | lcl_NC_006958_1_prot_WP_011013814_1_664 or lcl_NC_006958_1_prot_WP_011014333_1_1356 | -
Ornithine carbamoyltransferase | Carbamoyl phosphate + Ornithine <=> H+ + L-Citrulline + Phosphate | cytosol | 2.1.3.3 | lcl_NC_006958_1_prot_WP_011014063_1_1003 or lcl_NC_006958_1_prot_WP_011014335_1_1359 | -
Argininosuccinate synthase | ATP + L-Citrulline + L-Aspartate => AMP + N(omega)-(L-Arginino)succinate + H+ + Diphosphate | cytosol | 6.3.4.5 | lcl_NC_006958_1_prot_WP_003858678_1_1361 | -
Argininosuccinate lyase | N(omega)-(L-Arginino)succinate <=> Fumarate + L-Arginine | cytosol | 4.3.2.1 | lcl_NC_006958_1_prot_WP_011014337_1_1362 | -
Aspartate transaminase | 2-Oxoglutarate + L-Aspartate <=> L-Glutamate + Oxaloacetate | cytosol | 2.6.1.1 | lcl_NC_006958_1_prot_WP_003862691_1_2717 or lcl_NC_006958_1_prot_WP_006285864_1_2478 or lcl_NC_006958_1_prot_WP_011014123_1_1070 | -
Glutamine synthetase | L-Glutamate + ATP + Ammonium => H+ + ADP + L-Glutamine + Phosphate | cytosol | 6.3.1.2 | lcl_NC_006958_1_prot_WP_003856962_1_2117 and lcl_NC_006958_1_prot_WP_011014960_1_2105 | -
Glutaminase | L-Glutamine + H2O => L-Glutamate + Ammonium | cytosol | 1.4.7.1, 3.5.1.38, 6.3.4.2, 6.3.5.2, 6.3.5.5, 6.3.5.4, 3.5.1.2, 1.4.1.13, 4.3.3.6 | lcl_NC_006958_1_prot_WP_003860838_1_2359 | -
Phosphoribosylformylglycinamidine synthase | ATP + N2-Formyl-N1-(5-phospho-D-ribosyl)glycinamide + L-Glutamine + H2O => L-Glutamate + H+ + Phosphate + 2-(Formamido)-N1-(5-phospho-D-ribosyl)acetamidine + ADP | cytosol | 6.3.5.3 | lcl_NC_006958_1_prot_WP_003863118_1_2469 and lcl_NC_006958_1_prot_WP_011015233_1_2468 | -
Urease | H2O + 2 H+ + Urea => 2 Ammonium + CO2 | cytosol | 3.5.1.5 | lcl_NC_006958_1_prot_WP_003857708_1_85 or lcl_NC_006958_1_prot_WP_011013378_1_87 or (lcl_NC_006958_1_prot_WP_011013377_1_86 and lcl_NC_006958_1_prot_WP_011013378_1_87) or (lcl_NC_006958_1_prot_WP_003857708_1_85 and lcl_NC_006958_1_prot_WP_011013377_1_86 and lcl_NC_006958_1_prot_WP_011013378_1_87) or (lcl_NC_006958_1_prot_WP_003857703_1_90 and lcl_NC_006958_1_prot_WP_003857708_1_85 and lcl_NC_006958_1_prot_WP_011013378_1_87 and lcl_NC_006958_1_prot_WP_011013379_1_88 and lcl_NC_006958_1_prot_WP_011013380_1_89 and lcl_NC_006958_1_prot_WP_011013381_1_91) | -